Gnb2l1: innate immunity interactions
Curated in InnateDB. Organism: Mus musculus.

- Bmpr2 interacts with Gnb2l1 (physical association). two hybrid, PMID 17515463; pull down, fibroblast, embryonic fibroblast cell line, PMID 17515463; anti tag coimmunoprecipitation, fibroblast, embryonic fibroblast cell line, PMID 17515463
- Complex of 3 interactors (physical association). anti bait coimmunoprecipitation, macrophage, ascites, PMID 24323043
- Complex of 3 interactors (physical association). coimmunoprecipitation, fibroblast, PMID 16382134
- Tyk2 physically interacts with Gnb2l1 (physical interaction). coimmunoprecipitation, pro-B cell, peripheral blood, PMID 15240704